A KEGG ortholog group

Pathways:
Platelet activation (map04611)

Diseases:
Thrombotic thrombocytopenic purpura (H00225)

Functional classification:
KEGG Orthology (KO) > Brite Hierarchies > Protein families: metabolism > Peptidases and inhibitors
Enzymes > 3. Hydrolases > 3.4  Acting on peptide bonds (peptidases) > 3.4.24  Metalloendopeptidases > 3.4.24.87  ADAMTS13 endopeptidase
Peptidases and inhibitors > Metallo peptidases > Family M12: astacin/adamalysin family

Name of this ortholog: a disintegrin and metalloproteinase with thrombospondin motifs 13
KEGG ortholog K08627
Symbol: ADAMTS13
EC: 3.4.24.87

Genes in model organisms:
Homo sapiens (human): ADAMTS13
Mus musculus (house mouse): Adamts13
Rattus norvegicus (rat): Adamts13
Danio rerio (zebrafish): adamts13

References:
Bruno K et al. Cloning, expression and functional characterization of the full-length murine ADAMTS13. J Thromb Haemost 3:1064-73 (2005) doi:10.1111/j.1538-7836.2005.01246.x
